Reaction: biphenyl-2,3-diol + O2 = HPK
Mass and charge balanced.
Compounds:
- biphenyl-2,3-diol (MNXM1143; chebi:16205), C12H10O2, charge 0, SMILES OC1=CC=CC(C2=CC=CC=C2)=C1O
- O2 (MNXM735438; chebi:15379), O2, charge 0, SMILES O=O
- HPK (MNXM1371071; chebi:228828), C12H10O4, charge 0, SMILES O=C(O)C(=O)/C=C/CC(=O)C1=CC=CC=C1

The same reaction in each source database:
- ModelSEED: O2 + 3-Phenylcatechol = H+ + 2,6-Dioxo-6-phenylhexa-3-enoate

Names: Biphenyl-2,3-diol:oxygen 1,2-oxidoreductase (decyclizing); R03462; biphenyl-2,3-diol 1,2-dioxygenase
EC numbers: 1.13.11.39 (biphenyl-2,3-diol 1,2-dioxygenase)
Source identifiers: ModelSEED rxn02478
MetaNetX MNXR151413
